PGF2a (made or released through PRXL2B)
Organism: Homo sapiens

Receptors in cell-cell communication lists:
- PTGFR (Prostaglandin F2-alpha receptor): listed by CellChatDB v2; Prostaglandin signalling; non-protein signaling; PMID 34949672, 21508345